# 5-Iodo-2,3-dimethoxyorsellinate-[acp]
KEGG compound C21347
Also called: 4-Hydroxy-5-iodo-2,3-dimethoxy-6-methylbenzoate-[acp]

[Properties]
- Formula: C10H10IO4SR

[Reactions]
- S-Adenosyl-L-methionine + 3-Hydroxy-5-iodo-2-methoxyorsellinate-[acp] <=> S-Adenosyl-L-homocysteine + 5-Iodo-2,3-dimethoxyorsellinate-[acp] (R11416, EC 2.1.1.-)
- 4-Deoxy-4-thio-alpha-D-digitoxosyl-calicheamicin T0 + 5-Iodo-2,3-dimethoxyorsellinate-[acp] <=> Calicheamicin PsAg + Acyl-carrier protein (R11419)

[Pathways]
- Biosynthesis of enediyne antibiotics (map01059)
- Metabolic pathways (map01100)
- Biosynthesis of secondary metabolites (map01110)

[Modules]
- Calicheamicin biosynthesis, calicheamicinone => calicheamicin (M00833)
- Calicheamicin orsellinate moiety biosynthesis, malonyl-CoA => orsellinate-ACP => 5-iodo-2,3-dimethoxyorsellinate-ACP (M00834)

[Cross-references]
- PubChem: 319902586
